SynGO synapse annotation of Cnksr2
Organism: Mus musculus
Type: Gene Ontology causal activity model
Rationale: Figure 1: as demonstrated by reverse-IP and mutated-domain-controls in the crude membrane fraction prepared from the mouse brains; s-afadin (AFDN) interacts with MAGUIN-1 (CNKSR2, long isoform) and MAGUIN-2 (CNKSR2, shorter isoform that lacks the C-terminal 137 amino acids). Figure 2, 4: s-afadin (specifically its RA domains) and MAGUIN-1 are required for the localization of PSD-95 (DLG4) in the cultured hippocampal neurons. Further, loss of MAGUIN-1 impaired cell surface localization of the AMPA receptors (Fig. 6).. Experimental description: Figure 2 uses overexpression of EGFP constructs; we annotate against the species of the overexpressed protein. constructs: "The mammalian expression plasmids for EGFP-tagged rat l-afadin, EGFP-tagged rat s-afadin, and bacterial expression plasmid for GST-rat afadin NN (aa 2-500) were described previously (21). The cDNA coding mouse MAGUIN-1 (clone ID: 6405389) was obtained from the I.M.A.G.E. consortium. The expression plasmid for an EGFP-tagged s-afadin mutant lacking the RA domains (aa 350-1663), V5-tagged plasmids for full-length MAGUIN-1, full-length MAGUIN-2, MAGUIN-2-N (aa 1-572) and MAGUIN-2-C (aa 567-896) were constructed using PCR-based standard molecular biology techniques." note; the mouse MAGUIN-1 clone refers to GenBank ID BC043093

Annotated activities:
1. activity of Cnksr2 [cell-based assay, confocal microscopy, direct assay, over expression analysis: PMID 36803960]
   part of: postsynaptic specialization organization (occurs in glutamatergic synapse (part of hippocampal formation)) [PMID 36803960]

Gene products: Cnksr2